MNXR143438: UDP glucosyltransferase triglucosyl

Reaction: 300 UDP (MNXM1102128) + Triglucosyl 1 2 diacylglycerol (MNXM165194) = 300 UDP-alpha-D-glucose (MNXM1364019) + 1 2 diacylglycerol (MNXM162881)
Not balanced or not checked.
Compounds:
- UDP (MNXM1102128; chebi:58223), C9H11N2O12P2, charge -3, SMILES O=C1C=CN([C@@H]2O[C@H](COP(=O)([O-])OP(=O)([O-])[O-])[C@@H](O)[C@H]2O)C(=O)N1
- Triglucosyl 1 2 diacylglycerol (MNXM165194; biggM:t12dg_BS)
- UDP-alpha-D-glucose (MNXM1364019; chebi:58885), C15H22N2O17P2, charge -2, SMILES O=C1C=CN([C@@H]2O[C@H](COP(=O)([O-])OP(=O)([O-])O[C@H]3O[C@H](CO)[C@@H](O)[C@H](O)[C@H]3O)[C@@H](O)[C@H]2O)C(=O)N1
- 1 2 diacylglycerol (MNXM162881; biggM:12dgr_BS)

The same reaction in each source database:
- BiGG UGT2_BS (UDP glucosyltransferase triglucosyl): 3 H+ + 3 UDP C9H11N2O12P2 + 0.01 Triglucosyl 1 2 diacylglycerol C5236H9672O2000 = 3 UDPglucose + 0.01 1 2 diacylglycerol C3436H6672O500
